Ligand: Tnfrsf10b
Organism: Mus musculus
Protein name: Tumor necrosis factor receptor superfamily member 10B

Receptors in cell-cell communication lists:
1. Tnfsf10 (Tumor necrosis factor ligand superfamily member 10): listed by Baccin 2020, OmniPath ligrecextra; most lists have ligand and receptor the other way round; membrane ligand; curators' verdict: not expressed; PMID 11094155, 15688023, 10542098, 22266862, 16189514, 21459798, 21822306, 12628743, 20097879, 9311998, 9082980, 20103630, 10549288, 22585859, 9325248, 19427028, 10894160, 16227629, 23678861, 26457518, 10893238, 10894161, 25043603, 15766588, 21525171, 15110168, 9242610